Pathway figure: Could Natural Products Help in the Control of Obesity? Current Insights and Future Perspectives
Paper: Could Natural Products Help in the Control of Obesity? Current Insights and Future Perspectives. Jiwon Park, et al. Molecules. 2023 Sep;28(18):6604. PMC10534927, F3
Candidate Homo sapiens genes, from OCR of the figure and alias matching: CS, CGAS, TBK1, ICAM1, VCAM1, CHIA, PEE1, CRP

Caption: The nuclear factor-kappa B (NF-κB) signaling pathway was inhibited by AGE, GTE, GO, and juçara pulp powder, attenuating the production of proinflammatory cytokines and suppressing obesity-induced inflammation [,,,]. NF-κB inhibition decreases the circulating levels of proinflammatory cytokines, including tumor necrosis factor-α (TNF-α) and interleukin (IL)-6. IL-6 was decreased by AGE, BBT, a carob- and wakame-enriched snack, OPE, GTE, GO, juçara pulp powder, S. maxima extract, and flaxseed oil [,,,,,,,,]. TNF-α was inhibited by AGE, BBT, artichoke extract, GSE, onion peel, GTE, GO, juçara pulp powder, S. platensis powder, and flaxseed oil [,,,,,,,,,]. Coffee and green tea, GO, and juçara pulp powder downregulated the expression of monocyte chemoattractant protein-1 (MCP-1), inhibiting monocyte adhesion [,,]. Artichoke extract, GE, GSE, OPE, mangosteen extract, S. platensis powder, and flaxseed oil decreased high-sensitivity C-reactive protein (hsCRP) levels [,,,,,,]. GO, canola oil, high-oleic-acid canola oil, and extra virgin olive oil reduced IL-1β [,,]. BBT increased IL-10 []. Artichoke extract regulated IL-1 and interferon (IFN) []. Melinjo seed activated the cGMP-AMP (cGAMP) synthase-cGAMP-stimulator of interferon genes pathway by activating disulfide bond A oxidoreductase-like protein (DSBA-L) []. Onion peel decreased ferritin []. Watermelon decreased VCAM-1, intercellular adhesion molecule 1 (ICAM-1), and P-selectin, which attracts immune cells to damaged areas of the endothelium []. Mangosteen extract inhibited the conversion of arachidonic acid to prostaglandin E2 (PGE2) by altering cyclooxygenase (COX) and COX2 gene expression []. IL-2 was decreased by S. platensis powder []. Canola oil and high-oleic-acid canola oils inhibited inflammasome-mediated caspase-1 (CASP1) activity []. Coconut, safflower, and chia oils upregulated cAMP-dependent signaling pathways, which produce antiadipogenic prostaglandins that function in the adaptive reactions of cyclooxygenases [].
